sodium bisulfite
Rattus norvegicus, Comparative Toxicogenomics Database, MeSH C009279

Sodium bisulfite results in decreased expression of mRNA:
- mt-Atp6, mt-Atp8, mt-Co1, mt-Co2, mt-Co3, Cox4i1, Nrf1, Ppargc1a, Tfam (PMID 26980303)

Sodium bisulfite results in decreased expression of protein:
- Nrf1, Ppargc1a, Tfam (PMID 26980303)

Interactions in context:
- Acetylcysteine inhibits the reaction [sodium bisulfite results in decreased expression of ATP8 mRNA] (PMID 26980303)
- 6-isopropoxy-9-oxoxanthene-2-carboxylic acid inhibits the reaction [[sodium bisulfite co-treated with sodium sulfite] results in increased cleavage of CASP3 protein] (PMID 21873648)
- Ascorbic Acid inhibits the reaction [[sodium bisulfite co-treated with sodium sulfite] results in increased cleavage of CASP3 protein] (PMID 21873648)
- Dizocilpine Maleate inhibits the reaction [[sodium bisulfite co-treated with sodium sulfite] results in increased cleavage of CASP3 protein] (PMID 21873648)
- KT 5720 inhibits the reaction [[sodium bisulfite co-treated with sodium sulfite] results in increased cleavage of CASP3 protein] (PMID 21873648)
- N-(2-(4-bromocinnamylamino)ethyl)-5-isoquinolinesulfonamide inhibits the reaction [[sodium bisulfite co-treated with sodium sulfite] results in increased cleavage of CASP3 protein] (PMID 21873648)
- N-(2-cyclohexyloxy-4-nitrophenyl)methanesulfonamide inhibits the reaction [[sodium bisulfite co-treated with sodium sulfite] results in increased cleavage of CASP3 protein] (PMID 21873648)
- PTGS2 protein affects the susceptibility to [[sodium bisulfite co-treated with sodium sulfite] results in increased cleavage of CASP3 protein] (PMID 21873648)
- [sodium bisulfite co-treated with sodium sulfite] results in increased cleavage of CASP3 protein (PMID 21873648)
- Vitamin E inhibits the reaction [[sodium bisulfite co-treated with sodium sulfite] results in increased cleavage of CASP3 protein] (PMID 21873648)
- Acetylcysteine inhibits the reaction [sodium bisulfite results in decreased expression of COX1 mRNA] (PMID 26980303)
- TFAM protein inhibits the reaction [sodium bisulfite results in decreased expression of COX3 mRNA] (PMID 26980303)
- Acetylcysteine inhibits the reaction [sodium bisulfite results in decreased expression of NRF1 mRNA] (PMID 26980303)
- Acetylcysteine inhibits the reaction [sodium bisulfite results in decreased expression of PPARGC1A mRNA] (PMID 26980303)
- [sodium bisulfite co-treated with sodium sulfite] results in increased expression of PTGER2 protein (PMID 21873648)
- [sodium bisulfite co-treated with sodium sulfite] results in increased expression of PTGER4 protein (PMID 21873648)
- [sodium bisulfite co-treated with sodium sulfite] results in increased expression of PTGES mRNA (PMID 21873648)
- [sodium bisulfite co-treated with sodium sulfite] results in increased expression of PTGES2 mRNA (PMID 21873648)
- [SC 560 results in decreased activity of PTGS1 protein] promotes the reaction [[N-(2-cyclohexyloxy-4-nitrophenyl)methanesulfonamide results in decreased activity of PTGS2 protein] inhibits the reaction [[sodium bisulfite co-treated with sodium sulfite] results in increased abundance of Dinoprostone]] (PMID 21873648)
- Ascorbic Acid inhibits the reaction [[sodium bisulfite co-treated with sodium sulfite] results in increased expression of PTGS2 protein] (PMID 21873648)
- N-(2-cyclohexyloxy-4-nitrophenyl)methanesulfonamide inhibits the reaction [[sodium bisulfite co-treated with sodium sulfite] results in increased expression of PTGS2 protein] (PMID 21873648)
- [N-(2-cyclohexyloxy-4-nitrophenyl)methanesulfonamide results in decreased activity of PTGS2 protein] inhibits the reaction [[sodium bisulfite co-treated with sodium sulfite] results in increased abundance of Cyclic AMP] (PMID 21873648)
- [N-(2-cyclohexyloxy-4-nitrophenyl)methanesulfonamide results in decreased activity of PTGS2 protein] inhibits the reaction [[sodium bisulfite co-treated with sodium sulfite] results in increased abundance of Dinoprostone] (PMID 21873648)
- [sodium bisulfite co-treated with sodium sulfite] results in increased expression of PTGS2 protein (PMID 21873648)
- Vitamin E inhibits the reaction [[sodium bisulfite co-treated with sodium sulfite] results in increased expression of PTGS2 protein] (PMID 21873648)
- Acetylcysteine inhibits the reaction [sodium bisulfite results in decreased expression of TFAM mRNA] (PMID 26980303)

Effects on cell and tissue processes:
- Acetylcysteine inhibits the reaction [sodium bisulfite results in increased reactive oxygen species biosynthetic process], in Myocytes, Cardiac, Cells, Cultured (PMID 26980303)
- sodium bisulfite results in increased reactive oxygen species biosynthetic process, in Myocytes, Cardiac, Cells, Cultured (PMID 26980303)
